Pathway figure: Biosynthesis and signaling mechanisms of PP-InsPs
Paper: Inositol polyphosphates intersect with signaling and metabolic networks via two distinct mechanisms. Mingxuan Wu, et al. Proc Natl Acad Sci U S A. 2016 Nov 1;113(44):E6757-E6765. PMC5098652, F1

Caption: Biosynthesis and signaling mechanisms of PP-InsPs. (A) Abbreviated biosynthetic pathway for PP-InsPs, involving the action of IP6K and PPIP5K in mammals (green). The corresponding enzymes in S. cerevisiae are shown in black. The pyrophosphate moiety can be cleaved by the mammalian phosphohydrolase hDIPP and the yeast proteins Ddp1 and Siw14. (B) PP-InsPs transmit information via two proposed mechanisms, protein binding and protein pyrophosphorylation, a covalent posttranslational modification. Specific examples for either mechanism are listed. hs, Homo sapiens; sc, S. cerevisiae.
